MNXR131664: S-methyl-5'-thioadenosine phosphorylase

Reaction: 5'-O-Methyladenosine (MNXM166512) + phosphate (MNXM9) = 5'-O-Methylribose 1-phosphate (MNXM166513) + adenine (MNXM168)
Not balanced or not checked.
EC numbers: 2.4.2.28 (S-methyl-5'-thioadenosine phosphorylase)

The same reaction in each source database:
- SABIO-RK 12996: Phosphate + 5'-O-Methyladenosine = Adenine + 5'-O-Methylribose 1-phosphate
